A drug

[Efficacy]
Antidiabetic, Insulin receptor agonist

[Targets]
INSR (CD220)

[Pathways of the targets]
Insulin signaling pathway (hsa04910)

[Interactions]
CYP induction: CYP1A2
Drug interaction

[Class]
Antidiabetic agent
DG01636  Insulin preparation
DG01802  Human insulin

Name of this drug: Insulin human zinc (USP)
KEGG drug D04542

[Classification]
Drug groups > Antidiabetic agent > DG01636  Insulin preparation > DG01802  Human insulin
Target-based classification of drugs > Protein kinases > Receptor tyrosine kinases (RTK) > INSR family > INSR (CD220)

[Comment]
Mixture of Insulin human and Insulin protamine zinc

[Cross-references]
PubChem: 47206388
